Pathway: CMP-3-deoxy-D-manno-octulosonate biosynthesis
Organism: Pseudomonas entomophila (strain DSM 28517 / CCUG 61470 / CECT 7985 / L48)

Class: Nucleotide-sugar biosynthesis

Sub-pathway: CMP-3-deoxy-D-manno-octulosonate from 3-deoxy-D-manno-octulosonate and CTP
Step 1 of 1: 3-deoxy-manno-octulosonate cytidylyltransferase, gene kdsB (PSEEN1605), UniProt Q1ICZ9, EC 2.7.7.38
  3-deoxy-alpha-D-manno-oct-2-ulosonate + CTP = CMP-3-deoxy-beta-D-manno-octulosonate + diphosphate [RHEA:23448]
  Location: Cytoplasm
  Evidence for the pathway: by sequence model
